GMP biosynthesis in Leifsonia xyli subsp. xyli (strain CTCB07)

Class: Purine metabolism

Sub-pathway: GMP from XMP (L-Gln route)
Step 1 of 1: GMP synthase [glutamine-hydrolyzing], gene guaA (Lxx19780), UniProt Q6AD51, EC 6.3.5.2
  XMP + L-glutamine + ATP + H2O = GMP + L-glutamate + AMP + diphosphate + 2 H(+) [RHEA:11680]
  Evidence for the pathway: by sequence model
